Simurosertib (USAN/INN)
KEGG drug D12176

## Properties
  Formula: C17H19N5OS
  Exact mass: 341.1310
  Mol weight: 341.43

## Efficacy
  Antineoplastic, Cell division cycle 7 inhibitor

## Targets
  CDC7

## Pathways of the targets
  Cell cycle (hsa04110)

## Classification
  Target-based classification of drugs > Protein kinases > Serine/threonine kinases > Other > CDC7

## Cross-references
  CAS: 1330782-76-7
  PubChem: 497620589
  PDB-CCD: O1V[PDBj]
